1,1,1-trichloro-2-(4-hydroxyphenyl)-2-(4-methoxyphenyl)ethane
Micropterus salmoides, Comparative Toxicogenomics Database, MeSH C495657

Interactions in context:
- 1,1,1-trichloro-2-(4-hydroxyphenyl)-2-(4-methoxyphenyl)ethane binds to and results in increased activity of ESR1 protein (PMID 17949972)
- 1,1,1-trichloro-2-(4-hydroxyphenyl)-2-(4-methoxyphenyl)ethane binds to and results in increased activity of ESR2A protein (PMID 17949972)
- 1,1,1-trichloro-2-(4-hydroxyphenyl)-2-(4-methoxyphenyl)ethane binds to and results in increased activity of ESR2B protein (PMID 17949972)
